MNXR104520: Sulfolipid 2'-O-acyltransferase (2'-18:3(5,9,12)/18:1(11Z)/16:0)

Reaction: Pinolenyl-coa (MNXM145692) + Sulfoquinovosyldiacylglycerol (1-(11Z)-octadecenoyl,2-hexadecanoyl, 18:1(11Z)/16:0) (MNXM146312) = 2'-O-all-cis-5,9,12-octadecatrienoyl-sulfoquinovosyldiacylglycerol (2'-18:3(5,9,12)/18:1(11Z)/16:0) (MNXM146875) + CoA (MNXM727276)
Not balanced or not checked.
Compounds:
- Pinolenyl-coa (MNXM145692; biggM:pacoa)
- Sulfoquinovosyldiacylglycerol (1-(11Z)-octadecenoyl,2-hexadecanoyl, 18:1(11Z)/16:0) (MNXM146312; biggM:sqdg18111Z160)
- 2'-O-all-cis-5,9,12-octadecatrienoyl-sulfoquinovosyldiacylglycerol (2'-18:3(5,9,12)/18:1(11Z)/16:0) (MNXM146875; biggM:asqdpa18111Z160)
- CoA (MNXM727276; chebi:57287), C21H32N7O16P3S, charge -4, SMILES CC(C)(COP(=O)([O-])OP(=O)([O-])OC[C@H]1O[C@@H](N2C=NC3=C2N=CN=C3N)[C@H](O)[C@@H]1OP(=O)([O-])[O-])[C@@H](O)C(=O)NCCC(=O)NCCS

The same reaction in each source database:
- BiGG SQDGATPA18111Z160 (Sulfolipid 2'-O-acyltransferase (2'-18:3(5,9,12)/18:1(11Z)/16:0)): Coenzyme A + 2'-O-all-cis-5,9,12-octadecatrienoyl-sulfoquinovosyldiacylglycerol (2'-18:3(5,9,12)/18:1(11Z)/16:0) = Pinolenyl-coa + Sulfoquinovosyldiacylglycerol (1-(11Z)-octadecenoyl,2-hexadecanoyl, 18:1(11Z)/16:0)
- ModelSEED rxn35086 (sulfolipid 2'-O-acyltransferase (2'-18:3(5,9,12)/18:1(11Z)/16:0); R_SQDGATPA18111Z160): pinolenyl-coa + Sulfoquinovosyldiacylglycerol (1-(11Z)-octadecenoyl,2-hexadecanoyl, 18:1(11Z)/16:0) = CoA + 2'-O-all-cis-5,9,12-octadecatrienoyl-sulfoquinovosyldiacylglycerol (2'-18:3(5,9,12)/18:1(11Z)/16:0)
